SF 2446A1
Homo sapiens, Comparative Toxicogenomics Database, MeSH C056021

SF 2446A1 results in decreased expression of protein:
- MYC (PMID 14749129)
